Glrx: innate immunity interactions
Curated in InnateDB. Organism: Mus musculus.

- Rela interacts with Glrx (physical association; Glrx dna). chromatin immunoprecipitation assay, macrophage, ascites, PMID 21762778